gamma-resorcylic acid
Homo sapiens, Comparative Toxicogenomics Database, MeSH C412605

Gamma-resorcylic acid affects the activity of protein:
- MPO (PMID 24060682)

Interactions in context:
- ALB protein binds to and affects the transport of gamma-resorcylic acid (PMID 8831264)
